acyl-ACP(n) (cpd16134) in ModelSEED biochemistry

Consumed in:
- H2O + acyl-ACP(n) <=> Carboxylic acid + ACP (rxn11049)
- Malonyl-acyl-carrierprotein- + acyl-ACP(n) <=> CO2 + ACP + beta-keto-acyl-ACP(n+2) (rxn11050)